Arabidopsis thaliana: enzymatic reactions outside pathways, EC 3.1 (part 1 of 2)

Source: AraCyc

Reactions (part 1 of 2):
- a [Wnt protein]-O-palmitoleoyl-L-serine + H2O => a [Wnt protein]-L-serine + palmitoleate + H+ (EC 3.1.1.98; RXN-16482)
   enzyme: [Wnt protein] O-palmitoleoyl-L-serine hydrolase, encoded by AT5G26670, AT5G45280, AT5G23870, AT1G57590, AT3G05910, AT2G46930, AT4G19410, AT1G09550, AT3G62060, AT3G09410, AT4G19420, AT3G09405
- a glycyl-[tRNAAla] + H2O => glycine + a tRNAAla + H+ (EC 3.1.1.96; RXN-19726)
   enzyme: D-aminoacyl-tRNA deacylase, encoded by AT3G03500, AT2G03800, AT4G18460, AT5G17570
- 17-dehydropreakuammicine + H2O => norfluorocurarine + CO2 + methanol (EC 3.1.1.123; RXN-22114)
   enzyme: dehydropreakuammicine esterase, encoded by AT5G38360, AT3G29770
- a phenyl acetate + H2O => a phenol + acetate + H+ (EC 3.1.1.2; ARYLESTERASE-RXN)
   enzyme: arylesterase, encoded by AT3G54240
- 3''-O-acetyl-ADP-ribose + H2O => ADP-D-ribose + acetate + H+ (EC 3.1.1.106; RXN-19911)
   enzyme: O-acetyl-ADP-ribose deacetylase, encoded by AT2G40600
- D-gluconate 6-phosphate + H2O => D-gluconate + phosphate (EC 3.1.3; RXN0-5185)
   enzyme: 6-phospho D-gluconate phosphatase, encoded by PAP12 (AT2G27190.1)
- H2O + (4,5-dihydro-5-oxofuran-2-yl)-acetate => H+ + 3-oxoadipate (EC 3.1.1.24; 3-OXOADIPATE-ENOL-LACTONASE-RXN)
   enzyme: 3-oxoadipate enol-lactonase, encoded by AT3G24420, AT3G03990, AT4G37470
- 17-O-acetylnorajmaline + H2O => norajmaline + acetate + H+ (EC 3.1.1.80; RXN-8220)
   enzyme: acetylajmaline esterase, encoded by AT2G36325, AT5G03590, AT5G03600, AT3G09930
   enzyme: GDSL esterase/lipase At5g03610, encoded by AT5G03610
- O-phosphoethanolamine + H2O => ethanolamine + phosphate (EC 3.1.3.75; RXN-7948)
   enzyme: phosphoethanolamine/phosphocholine phosphatase, encoded by AT1G17710, AT1G73010
   enzyme: Thiamine phosphate phosphatase-like protein, encoded by AT4G29530. Note: TMP phosphatase activity has been detected in partially purified Arabidopsis extracts. Gel filtration fractionation indicates that the protein associated with this activity has a low molecular weight (~10 kD) [PMID 16666289].
- 2''-O-acetyl-ADP-ribose + H2O => ADP-D-ribose + acetate + H+ (EC 3.1.1.106; RXN0-7013)
   enzyme: O-acetyl-ADP-ribose deacetylase, encoded by AT2G40600
- a pimeloyl-[acp] methyl ester + H2O => a pimeloyl-[acp] + methanol + H+ (EC 3.1.1.85; RXN-11483)
   enzyme: pimeloyl-[acyl-carrier protein] methyl ester esterase, encoded by AT5G21950, AT1G52750, AT4G39955, AT4G33180, AT1G72620, AT1G17430, AT1G13820, AT3G10840, AT5G39220
- a feruloyl-polysaccharide + H2O => ferulate + a polysaccharide + H+ (EC 3.1.1.73; 3.1.1.73-RXN)
   enzyme: feruloyl esterase, encoded by AT4G13550, AT4G14290, AT4G17150, AT3G23540, AT2G19550, AT5G18640, AT5G25770, AT3G47560, AT5G11910, AT3G47590, AT1G29840, AT5G18630
- H2O + a steryl-ester => a fatty acid + a sterol + H+ (EC 3.1.1.13; STEROL-ESTERASE-RXN)
   enzyme: sterol esterase, encoded by AT1G73920, AT3G11620, AT1G18460
- a 1-acyl-sn-glycero-3-phosphocholine + H2O => a carboxylate + sn-glycero-3-phosphocholine + H+ (EC 3.1.1.5; LYSOPHOSPHOLIPASE-RXN)
   enzyme: lysophospholipase, encoded by AT1G52700, AT1G27480, AT3G15650, AT5G14980, AT5G20060, AT1G77420, AT1G52760, AT3G62860, AT4G22305, AT1G51300, AT1G11090
- a 1-phosphatidyl-1D-myo-inositol 4,5-bisphosphate + H2O => a 1-phosphatidyl-1D-myo-inositol 4-phosphate + phosphate (EC 3.1.3.36; PHOSPHATIDYLINOSITOL-BISPHOSPHATASE-RXN)
   enzyme: phosphoinositide 5-phosphatase, encoded by AT1G71710, AT5G66020, AT1G65580, AT2G37440, AT3G51460, AT2G01900, AT5G04980, AT3G51830, AT3G63240, AT5G65090, AT1G05470
   enzyme: phosphatidylinositol-4,5-bisphosphate 5-phosphatase, encoded by AT1G47510; evidence: PMID 15181205. Note: 5PTase11 has phosphatidylinositol polyphosphate 5-phosphatase activity against a 1-phosphatidyl-1D-myo-inositol 4,5-bisphosphate, 1-phosphatidyl-1D-myo-inositol 3,5-bisphosphate, and 1-phosphatidyl-1D-myo-inositol 3,4,5-trisphosphate when its activity is tested in vitro following expression in insect cells [PMID 15181205]. Meanwhile, under the same experimental conditions, no activity is observed with the monophosphorylated phosphotidyl inositol PI(5)P nor with the soluble D-myo-inositol (1,4,5)-trisphosphate or D-myo-inositol (1,3,4,5)-tetrakisphosphate [PMID 15181205]. This protein is the smallest of the putative 15 members of the inositol polyphosphate 5-phosphatase family in Arabidopsis [PMID 15181205]. 5PTase11 transcripts appear to be expressed throughout the plant but seem to be present at higher levels in roots than in other organs. In addition, 5PTase11 transcript expression levels appear to increase in response to a treatment with auxin and jasmonic acid [PMID 15181205].
   enzyme: PI(4,5)P2phosphoinositide 5-phosphatase, encoded by 5PTase14 (AT2G31830); activated by Mg2+; evidence: PMID 15574849. Note: 5PTase14 has Mg2+-dependent inositol polyphosphate 5-phosphatase activity against a 1-phosphatidyl-1D-myo-inositol 4,5-bisphosphate with lower levels of activity against 1-phosphatidyl-1D-myo-inositol 3,4,5-trisphosphate and the soluble D-myo-inositol (1,4,5)-trisphosphate when its activity is tested in vitro following expression in yeast. In the same assays, it shows no activity against several other membrane-based phosphoinositides (a 1-phosphatidyl-1D-myo-inositol 3-phosphate, a 1-phosphatidyl-1D-myo-inositol 4-phosphate, a 1-phosphatidyl-1D-myo-inositol 5-phosphate, a 1-phosphatidyl-1D-myo-inositol 3,4-bisphosphate, or 1-phosphatidyl-1D-myo-inositol 3,5-bisphosphate), nor does it show any activity with the soluble tetraphosphate inositol D-myo-inositol (1,3,4,5)-tetrakisphosphate [PMID 15574849]. Interestingly, in addition to its type II 5PTase domain, this enzyme also has a WD40 domain which is typically associated with protein-protein interactions. 5PTase14 transcripts appear to be expressed at higher levels in seedlings and inflorescence apices than in other organs. In addition, 5PTase14 transcript expression levels appear to decrease slightly in response to a dark treatment [PMID 15574849].
   enzyme: PI(4,5)P2phosphoinositide 5-phosphatase, encoded by 5PTase7 (AT2G32010); evidence: PMID 21677096. Note: 5PTase7 has phosphatidyl inositol polyphosphate 5-phosphatase activity against a 1-phosphatidyl-1D-myo-inositol 4,5-bisphosphate with lower levels of activity against 1-phosphatidyl-1D-myo-inositol 3,4,5-trisphosphate. In the same assays, it shows no activity against the soluble D-myo-inositol (1,4,5)-trisphosphate when its activity is tested in vitro following expression in insect cells [PMID 21677096]. A GFP-tagged 5PTase7 fusion protein accumulates in nuclear speckles, indicating that this family member might be involved in regulating gene expression at some level. The enzyme can also be found in proximity to the plasma membrane [PMID 21677096]. Three different 5ptase7 mutant plants have a salt oversensitivity phenotype, likely due to a reduced production of reactive oxygen species, whereas plants over-expressing this gene show reduced salt sensivity [PMID 21677096].
   enzyme: Type I inositol polyphosphate 5-phosphatase 13, encoded by 5PTase13 (AT1G05630); evidence: PMID 21677096, 15574849, 18931139. Note: 5PTase13 has Mg2+-dependent inositol polyphosphate 5-phosphatase activity against D-myo-inositol (1,4,5)-trisphosphate when its activity is tested in vitro following expression in yeast. In the same assays, it shows no activity against the membrane-based phosphoinositides (a 1-phosphatidyl-1D-myo-inositol 3-phosphate, a 1-phosphatidyl-1D-myo-inositol 4-phosphate, a 1-phosphatidyl-1D-myo-inositol 5-phosphate, a 1-phosphatidyl-1D-myo-inositol 3,4-bisphosphate, 1-phosphatidyl-1D-myo-inositol 3,5-bisphosphate,, a 1-phosphatidyl-1D-myo-inositol 4,5-bisphosphate or 1-phosphatidyl-1D-myo-inositol 3,4,5-trisphosphate), nor does it show any activity with the soluble tetraphosphate inositol D-myo-inositol (1,3,4,5)-tetrakisphosphate [PMID 15574849]. Interestingly, in addition to its type II 5PTase domain, this enzyme also has a WD40 protein-protein interaction domain [PMID 15574849] and it has been shown to physically interact with protein kinase SnRK1 [PMID 18931139] thus giving it the potential to influence sugar signaling. 5PTase13 transcripts appear to be expressed at higher levels in seedlings, young stems, and shoot apices than in other organs. In addition, 5PTase13 transcript expression levels appear to increase in response to ABA and wounding stress [PMID 15574849]. A 5PTase13:GFP fusion protein localizes to the nucleus [PMID 18931139]. 5ptase13-1 mutants have aberrant cotyledon vein patterning [PMID 16299182].
- (-)-methyl jasmonate + H2O => (-)-jasmonate + methanol + H+ (EC 3.1.1.1; RXN-10767)
   enzyme: methyl jasmonate methylesterase, encoded by ME8 (AT2G23600); evidence: PMID 18467465, 18643994. Note: This enzyme has methylesterase activity against methyl indole-3-acetate (MeIAA), methyl salicylate (MeSA), and methyl jasmonate (MeJA) in vitro but its biological activity in vivo has not been determined [PMID 18467465]. It has a much higher affinity for MeSA than for MeJA and MeIAA in vitro [PMID 18643994].
   enzyme: methyl jasmonate methylesterase, encoded by AT4G37150; evidence: PMID 18467465, 18643994. Note: This enzyme has methylesterase activity against methyl indole-3-acetate (MeIAA), methyl salicylate (MeSA), and methyl jasmonate (MeJA) in vitro but its biological activity in vivo has not been conclusively determined [PMID 18467465]. MES9 has higher activity with MeSA than MeIAA or MeJA in vitro. In addition, it can complement the systemic acquired resistance (SAR)-deficient phenotype of tobacco plants with reduced SABP2 expression. And, its transcript levels are up-regulated in response to pathogen attack. All of these suggest that MES9 likely plays a role in SA metabolism and SAR responses in vivo [PMID 18643994].
   enzyme: methyl jasmonate methylesterase, encoded by AT4G16690, AT2G23610; evidence: PMID 18467465. Note: This enzyme has methylesterase activity against methyl indole-3-acetate (MeIAA) and methyl jasmonate (MeJA) in vitro but its biological activity in vivo has not been determined [PMID 18467465].
   enzyme: methyl jasmonate methylesterase, encoded by AT3G50440; evidence: PMID 18467465. Note: This enzyme has activity against MeJA in vitro but its in vivo function has not been determined [PMID 18467465].
   enzyme: methyl jasmonate methylesterase, encoded by AT2G23620; evidence: PMID 18467465, 18643994. Note: This enzyme has methylesterase activity against methyl indole-3-acetate (MeIAA), methyl salicylate (MeSA), and methyl jasmonate (MeJA) in vitro [PMID 18467465]. MES1 has a much higher activity with MeSA than MeIAA or MeJA in vitro. In addition, it can complement the systemic acquired resistance (SAR)-deficient phenotype of tobacco plants with reduced SABP2 expression. And, its transcript levels are up-regulated in response to pathogen attack. All of these suggest that MES1 likely plays a role in SA metabolism and SAR responses in vivo [PMID 18643994].
- 1-phosphatidyl-1D-myo-inositol 3,4,5-trisphosphate + H2O => a 1-phosphatidyl-1D-myo-inositol 3,4-bisphosphate + phosphate (EC 3.1.3.86; RXN-10036)
   enzyme: phosphatidylinositol-3,4,5-trisphosphate 5-phosphatase, encoded by AT1G71710, AT1G65580, AT2G37440, AT2G01900, AT5G65090, AT1G05470
   enzyme: PI(3,4,5)P3 5-phosphatase, encoded by AT1G47510; activated by Mg2+; evidence: PMID 15181205. Note: 5PTase11 has phosphatidylinositol polyphosphate 5-phosphatase activity against a 1-phosphatidyl-1D-myo-inositol 4,5-bisphosphate, 1-phosphatidyl-1D-myo-inositol 3,5-bisphosphate, and 1-phosphatidyl-1D-myo-inositol 3,4,5-trisphosphate when its activity is tested in vitro following expression in insect cells [PMID 15181205]. Meanwhile, under the same experimental conditions, no activity is observed with the monophosphorylated phosphotidyl inositol PI(5)P nor with the soluble D-myo-inositol (1,4,5)-trisphosphate or D-myo-inositol (1,3,4,5)-tetrakisphosphate [PMID 15181205]. This protein is the smallest of the putative 15 members of the inositol polyphosphate 5-phosphatase family in Arabidopsis [PMID 15181205]. 5PTase11 transcripts appear to be expressed throughout the plant but seem to be present at higher levels in roots than in other organs. In addition, 5PTase11 transcript expression levels appear to increase in response to a treatment with auxin and jasmonic acid [PMID 15181205].
   enzyme: PI(3,4,5)P3 5-phosphatase, encoded by 5PTase14 (AT2G31830); activated by Mg2+; evidence: PMID 15574849. Note: 5PTase14 has Mg2+-dependent inositol polyphosphate 5-phosphatase activity against a 1-phosphatidyl-1D-myo-inositol 4,5-bisphosphate with lower levels of activity against 1-phosphatidyl-1D-myo-inositol 3,4,5-trisphosphate and the soluble D-myo-inositol (1,4,5)-trisphosphate when its activity is tested in vitro following expression in yeast. In the same assays, it shows no activity against several other membrane-based phosphoinositides (a 1-phosphatidyl-1D-myo-inositol 3-phosphate, a 1-phosphatidyl-1D-myo-inositol 4-phosphate, a 1-phosphatidyl-1D-myo-inositol 5-phosphate, a 1-phosphatidyl-1D-myo-inositol 3,4-bisphosphate, or 1-phosphatidyl-1D-myo-inositol 3,5-bisphosphate), nor does it show any activity with the soluble tetraphosphate inositol D-myo-inositol (1,3,4,5)-tetrakisphosphate [PMID 15574849]. Interestingly, in addition to its type II 5PTase domain, this enzyme also has a WD40 domain which is typically associated with protein-protein interactions. 5PTase14 transcripts appear to be expressed at higher levels in seedlings and inflorescence apices than in other organs. In addition, 5PTase14 transcript expression levels appear to decrease slightly in response to a dark treatment [PMID 15574849].
   enzyme: PI(3,4,5)P3 5-phosphatase, encoded by 5PTase7 (AT2G32010); evidence: PMID 21677096. Note: 5PTase7 has phosphatidyl inositol polyphosphate 5-phosphatase activity against a 1-phosphatidyl-1D-myo-inositol 4,5-bisphosphate with lower levels of activity against 1-phosphatidyl-1D-myo-inositol 3,4,5-trisphosphate. In the same assays, it shows no activity against the soluble D-myo-inositol (1,4,5)-trisphosphate when its activity is tested in vitro following expression in insect cells [PMID 21677096]. A GFP-tagged 5PTase7 fusion protein accumulates in nuclear speckles, indicating that this family member might be involved in regulating gene expression at some level. The enzyme can also be found in proximity to the plasma membrane [PMID 21677096]. Three different 5ptase7 mutant plants have a salt oversensitivity phenotype, likely due to a reduced production of reactive oxygen species, whereas plants over-expressing this gene show reduced salt sensivity [PMID 21677096].
- a 3-O-sn-phosphatidyl-L-serine + H2O => a 1-lysophosphatidylserine + a fatty acid + H+ (EC 3.1.1.111; RXN-20542)
   enzyme: phosphatidylserine sn-1 acylhydrolase, encoded by AT1G31480
- isobutyl acetate + H2O => isobutanol + acetate + H+ (EC 3.1.1.112; RXN-19386)
   enzyme: isoamyl acetate esterase, encoded by AT3G11210, AT5G62930, AT2G38180, AT5G45920
- pheophytin b + H2O => H+ + pheophorbide b + phytol (EC 3.1.1.14; RXN-12686)
   enzyme: chlorophyllase, encoded by AT4G25290, AT5G38520, AT4G36530, AT5G19850
- tributyrin + H2O => H+ + 1,2-dibutyrin + butanoate (EC 3.1.1.3; RXN-12086)
   enzyme: GDSL esterase/lipase 22, encoded by AT1G54000
   enzyme: triacylglycerol lipase, encoded by AT3G14220, AT3G14210, AT1G54020
   enzyme: Inactive GDSL esterase/lipase-like protein 25, encoded by AT1G54030
   enzyme: Inactive GDSL esterase/lipase-like protein 23, encoded by AT1G54010
- 4-sulfomuconolactone + H2O => 2-maleylacetate + sulfite + 2 H+ (EC 3.1.1.92; RXN-9733)
   enzyme: 4-sulfomuconolactone hydrolase, encoded by AT2G35450
- a monoglyceride + H2O => glycerol + a fatty acid + H+ (EC 3.1.1.79; RXN-19280)
   enzyme: hormone-sensitive lipase, encoded by AT4G18550
- H2O + dipalmitoyl phosphatidate <=> phosphate + 1,2-dipalmitoyl-sn-glycerol (EC 3.1.3.4; RXNQT-4395)
   enzyme: dimalmitoyl-phosphatidic acid phosphatase, encoded by LPPγ (AT5G03080); inhibited by Mg2+; located in chloroplast; evidence: PMID 17652095. Note: LPPγ (this protein), LPPε1, and LPPε2 are part of a family of lipid phosphatidate phosphatases with prokaryotic origins [PMID 17652095]. All three enzymes can be localized to the plastid based on immunolocalization studies. Of these three, LPPγ has the highest level of transcripts in Arabidopsis shoots. In addition, although heterozygous lppγ mutants produce pollen that have defects in pollen tube germination and no homozygous mutants have been recovered, the lppε1/ lppε2 double mutants appear to have wild type growth and a wild type lipid profile. These data suggest that LPPγ is the most important plastidic member of the family [PMID 17652095].
   enzyme: dipalmitoyl-phosphatidic acid phosphatase, encoded by LPPε2 (AT5G66450); inhibited by Mg2+; located in chloroplast; evidence: PMID 17652095. Note: LPPε2 (this protein), LPPε1, and LPPγ are part of a family of lipid phosphatidate phosphatases with prokaryotic origins [PMID 17652095]. All three enzymes can be localized to the plastid based on immunolocalization studies. Of these three, LPPγ has the highest level of transcripts in Arabidopsis shoots. In addition, although heterozygous lppγ mutants produce pollen that have defects in pollen tube germination and no homozygous mutants have been recovered, the lppε1/ lppε2 double mutants appear to have wild type growth and a wild type lipid profile. These data suggest that LPPγ is the most important plastidic member of the family [PMID 17652095].
   enzyme: dipalmitoyl-phosphatidic acid phosphatase, encoded by LPPε1 (AT3G50920); inhibited by Mg2+; located in chloroplast; evidence: PMID 17652095. Note: LPPε1 (this protein), LPPε2, and LPPγ are part of a family of lipid phosphatidate phosphatases with prokaryotic origins [PMID 17652095]. All three enzymes can be localized to the plastid based on immunolocalization studies. Of these three, LPPγ has the highest level of transcripts in Arabidopsis shoots. In addition, although heterozygous lppγ mutants produce pollen that have defects in pollen tube germination and no homozygous mutants have been recovered, the lppε1/ lppε2 double mutants appear to have wild type growth and a wild type lipid profile. These data suggest that LPPγ is the most important plastidic member of the family [PMID 17652095].
- N-acetyl-D-muramate 6-phosphate + H2O => N-acetyl-D-muramate + phosphate (EC 3.1.3.105; RXN-18659)
   enzyme: N-acetyl-D-muramate 6-phosphate phosphatase, encoded by AT2G33255
- a triglyceride + H2O => a diglyceride + a fatty acid + H+ (EC 3.1.1.79; RXN-19278)
   enzyme: hormone-sensitive lipase, encoded by AT4G18550
- vinyl acetate + H2O => allyl alcohol + formate (EC 3.1.1; RXN-12087)
   enzyme: GDSL esterase/lipase 22, encoded by AT1G54000
   enzyme: enzyme, encoded by AT3G14220, AT3G14210, AT1G54020
   enzyme: Inactive GDSL esterase/lipase-like protein 25, encoded by AT1G54030
   enzyme: Inactive GDSL esterase/lipase-like protein 23, encoded by AT1G54010
- a phosphate monoester + H2O => an alcohol + phosphate (EC 3.1.3.1; ALKAPHOSPHA-RXN)
   enzyme: alkaline phosphatase, encoded by AT5G42370
- an N-acylphosphatidylethanolamine + H2O => an N-acylethanolamine + a 1,2-diacyl-sn-glycerol 3-phosphate + H+ (EC 3.1.4.54; RXN-12116)
   enzyme: N-acetylphosphatidylethanolamine-hydrolyzing phospholipase D, encoded by AT1G29700
- (9S,10S)-10-hydroxy-9-(phosphooxy) octadecanoate + H2O => (9S,10S)-9,10-dihydroxyoctadecanoate + phosphate (EC 3.1.3.76; 3.1.3.76-RXN)
   enzyme: lipid-phosphate phosphatase, encoded by AT5G02970, AT1G15490
- a diglyceride + H2O => a monoglyceride + a fatty acid + H+ (EC 3.1.1.79; RXN-19279)
   enzyme: hormone-sensitive lipase, encoded by AT4G18550
- 4-nitrophenyl phosphate + H2O => 4-nitrophenol + phosphate + H+ (EC 3.1.3.41; 4-NITROPHENYLPHOSPHATASE-RXN)
   enzyme: 4-nitrophenyl phosphate phosphatase, encoded by PAP12 (AT2G27190.1)
- S-(2-hydroxyacyl)glutathione + H2O => glutathione + a 2-hydroxy carboxylate + H+ (EC 3.1.2.6; RXN-7919)
   enzyme: Hydroxyacylglutathione hydrolase cytoplasmic, encoded by GLX2-2 (AT3G10850); evidence: PMID 9065762, 9349270. Note: The protein was recombinantly over-expressed in E. coli, purified and assayed [PMID 9065762, 9349270]. The recombinant protein was shown to possess hydroxyacylglutathione hydrolase activity using both (R)-S-lactoylglutathione and S-D-mandeloylglutathione as substrates [PMID 9065762].
   enzyme: Hydroxyacylglutathione hydrolase 1, mitochondrial, encoded by GLX2-1 (AT2G43430); evidence: PMID 9349270. Note: The protein was recombinantly over-expressed in E. coli, purified and assayed [PMID 9349270]. The recombinant protein was shown to possess hydroxyacylglutathione hydrolase activity using (R)-S-lactoylglutathione as substrates [PMID 9349270].
   enzyme: hydroxyacylglutathione hydrolase, encoded by AT1G25375, AT1G06130
   enzyme: Hydroxyacylglutathione hydrolase 2, mitochondrial, encoded by GLX2-5 (AT2G31350); evidence: PMID 16227621. Note: The protein was recombinantly over-expressed in E. coli, purified and assayed. The recombinant protein was shown to possess hydroxyacylglutathione hydrolase activity using seven related thioesters of glutathione including (R)-S-lactoylglutathione as substrates [PMID 16227621]. Although the crystalized protein was shown to form a homodimer, the soluble protein appears to be monomeric [PMID 16227621].
- a ribonucleoside 2',3'-cyclic phosphate + H2O => a ribonucleoside 2'-phosphate + H+ (EC 3.1.4.37; 3.1.4.37-RXN)
   enzyme: 2',3'-cyclic-nucleotide 3'-phosphodiesterase, encoded by AT4G18930, AT4G18940, RLG1 (AT1G07910)
- H2O + phosphoenolpyruvate => pyruvate + phosphate (EC 3.1.3.60; PHOSPHOENOLPYRUVATE-PHOSPHATASE-RXN)
   enzyme: phosphoenolpyruvate phosphatase, encoded by PAP12 (AT2G27190.1); activated by Mg2+; inhibited by Zn2+
   enzyme: phosphoenolpyruvate phosphatase, encoded by PAP26 (AT5G34850)
- a pectin + n H2O => a pectate + n methanol + n H+ (EC 3.1.1.11; RXN-19782)
   enzyme: pectinesterase, encoded by AT2G19150, AT2G47050, AT2G43050, AT2G47280, AT3G42160, AT1G05310, AT3G06830, AT4G33220, AT3G05610, AT3G17060, AT1G44980, AT3G05620, AT4G02300, AT3G14300, AT5G64640, AT3G43270, AT1G11590, AT5G07430, AT1G02550, AT3G60730, AT3G29090, AT5G47500, AT3G62170, AT2G36700, AT5G61680, AT4G02330, AT2G36710, AT3G59010, AT5G19730, AT1G53830, AT4G00190, AT3G47400, AT2G26450, AT2G21610, AT2G26440, AT5G51500, AT2G45220, AT5G51490, AT1G11580, AT3G10720, AT3G49220, AT5G09760, AT4G33230, AT5G07420, AT5G49180, AT3G10710, AT5G26810, AT3G28922, AT4G15980, AT5G27870, AT3G27980, AT5G04970, AT3G47670, AT3G24130, AT4G02320, AT2G47550, AT1G23200, AT5G53370, AT5G07410, AT5G18990, AT2G47030, AT1G02810, AT3G62180, AT4G03930, AT5G20860, AT1G53840, AT2G47040, AT5G06700, AT1G11370, AT4G00080, AT5G04960
   enzyme: pectin methylesterase, encoded by AT3G14310; evidence: PMID 9767082
   enzyme: Pectinesterase QRT1, encoded by AT5G55590
   enzyme: Pectinesterase PPME1, encoded by AT1G69940
- a 1,2-diacyl-3-O-(β-D-galactopyranosyl)-sn-glycerol + 2 H2O => 2 carboxylate + 3-β-D-galactosyl-sn-glycerol + 2 H+ (EC 3.1.1.26; GALACTOLIPASE-RXN)
   enzyme: galactolipase, encoded by AT4G16820, AT1G06800, AT2G30550; located in chloroplast; evidence: PMID 19682287. Note: Purified recombinant protein was assayed for acylhydrolase activities. The enzyme hydrolyzed phosphatidylcholine, glycolipids (MGDG and DGDG) as well as triacylglycerol.
   enzyme: galactolipase, encoded by AT5G18640, AT1G30370, AT3G52430, AT1G02660, AT3G61680, AT3G62590
   enzyme: galactolipase, encoded by AT2G31690; located in chloroplast; evidence: PMID 17259290. Note: The cDNA encoding triacylglycerol lipase has been identified and characterized in Arabidopsis thaliana. The molecular function of hydrolyzing long chain triacylglyceride has been demonstrated by recombinant expression and characterization of the protein in E. coli. The triacylglycerol lipase is localized in plastoglobuli within the chloroplast stroma. It has been shown that transgenic Arabidopsis plants expressing a antisense construct of the gene are stunted and have severely disorganized thylakoids. It has been concluded that At2g31690 encodes for a triacylglycerol lipase that is involved in both leaf senescence and maintaining the structural integrity of the chloroplast [PMID 17259290].
   enzyme: galactolipase, encoded by AT1G51440; evidence: PMID 19682287. Note: Purified recombinant protein was assayed for acylhydrolase activities. The enzyme hydrolyzed phosphatidylcholine, glycolipids (MGDG and DGDG) as well as triacylglycerol.
   enzyme: Galactolipase DONGLE, chloroplastic, encoded by AT1G05800; located in chloroplast; evidence: PMID 18267087. Note: DGL (AT1G05800) is a DAD1 (AT2G44810) homolog. Its phospholipase A1 activity was demonstrated in vitro. In the in vitro assay, DGL was also shown had galactolipase activities towards DGDG and MGDG. The activities with DGDG and MGDG were 3 fold higher and 20% lower, respectively, when compared with the substrate phosphatidylcholine. DGL and DAD1 are the only two phospholipase A1 enzymes involved in jasmonic acid biosynthesis.
- a 6-phosphogluco-3-phosphogluco-amylopectin + m+q H2O => a 6-phosphogluco-3-phosphogluco-amylopectin + m+q phosphate (EC 3.1.3; RXN-12218)
   enzyme: enzyme, encoded by AT3G52526, AT3G01510
   enzyme: glucan phosphatase, encoded by SEX4 (AT3G52180); evidence: PMID 20679247, 18419779, 20018599, 19141707. Note: SEX4 is a Laforin-like dual-specific phosphatase that acts on phosphorylated maltodextrin strands as well as phosphorylated starch granules in vitro[PMID 20018599, 19141707]. Studies have shown that in chloroplasts, the sequential action of the glucan, water dikinase (GWD) and phosphoglucan, water dikinase (PWD) enzymes lead to the phosphorylation of amylopectin on the C6 and C3 residues of glucose [PMID 18419779]. SEX4 can remove phosphate groups from both of these residues [PMID 20018599]. sex4 mutants have elevated starch levels and accumulate significant amounts of soluble phosphorylated intermediates of starch breakdown [PMID 19141707].
- H2O + a cutin => a cutin monomer (EC 3.1.1.74; 3.1.1.74-RXN)
   enzyme: cutinase, encoded by AT5G15360, AT2G19010
   enzyme: GDSL esterase/lipase At2g19050, encoded by AT2G19050
   enzyme: GDSL esterase/lipase At2g19060, encoded by AT2G19060
   enzyme: GDSL esterase/lipase At4g30140, encoded by AT4G30140
- S. cerevisiae mannan fragment with 6-phospho-α(1,2)-mannosyl side branch + H2O => S. cerevisiae mannan fragment with α(1,2)-mannosyl side branch + phosphate + H+ (EC 3.1.3; RXN-23720)
   enzyme: enzyme, encoded by AT4G30900
